Foxp1: innate immunity interactions
Curated in InnateDB. Organism: Mus musculus.

- Arg2 interacts with Foxp1 (physical association; Arg2 dna). chromatin immunoprecipitation assay, epithelial cell, lung, PMID 22675208
- Foxp1 interacts with Il17ra (physical association; Il17ra dna). chromatin immunoprecipitation assay, T cell, PMID 21532575
- Foxp1 physically interacts with Il17ra (physical interaction; Il17ra dna). electrophoretic mobility supershift assay, PMID 21532575
- Gatad2b interacts with Foxp1 (physical association). anti tag coimmunoprecipitation, epithelial cell, embryonic kidney cell line, PMID 20185820
- Gatad2b physically interacts with Foxp1 (physical interaction). pull down, PMID 20185820
- Hdac2 interacts with Foxp1 (physical association). anti tag coimmunoprecipitation, epithelial cell, embryonic kidney cell line, PMID 20185820
- Il6 interacts with Foxp1 (transcriptional regulation; Il6 dna). chromatin immunoprecipitation assay, lung, PMID 20185820